Possible Homo sapiens genes, matched automatically to the figure's text: KLK4, CFAP97, NEUROD1, TUBB4B, B3GNT2

Caption: Dysregulation of signaling pathways in HAE. (1) When activated by trace amounts of factor XIIa, plasma prekallikrein and factor XII cleave each other to generate kallikrein and factor XIIa. (2) Kallikrein cleaves HMW plasma kininogen, leading to (3) the release of bradykinin. (4) Plasma kallikrein cleaves factor XIIa, leading to (5) activation of complement and (6) fibrinolytic pathways. In the top figure, the increase in bradykinin levels results in angioedema. Bradykinin binds bradykinin B1 and B2 receptors on vascular endothelial cells, leading to an increase in vascular permeability. In the bottom figure, (7) C1-INH inhibits factor XIIa, the complement pathway, and kallikrein, thus leading to a decrease in bradykinin production and reduced activation of bradykinin B1 and B2 receptors on vascular endothelial cells. C1-INH, C1 esterase inhibitor; HAE, hereditary angioedema; HMW, high molecular weight. Figure created with data from Cicardi M, et al. J Allergy Clin Immunol Pract. (2018) 6(4):1132–41; and Zuraw BL. N Engl J Med. (2008) 359(10):1027–36 (, ).
Paper: Treatment of hereditary angioedema—single or multiple pathways to the rescue. Anna Valerieva, et al. Front Allergy. 2022;3:952233. PMC9510393, F1
Pathway figure: Treatment of hereditary angioedema—single or multiple pathways to the rescue
